Pathway figure: Retinoic acid signaling pathway within a cell
Paper: Aldehyde dehydrogenase in regulatory T‐cell development, immunity and cancer. Christopher G. Bazewicz, et al. Immunology. 2019 Jan;156(1):47-55. PMC6283653, F1
Text mining of the figure suggests these Homo sapiens genes: ADH1C, ADHFE1, ADH4, ADH5, RARB, RXRB, RXRA, ADH1B, ADH7, RXRG, ADH6, ADH1A, RARG, ALDH1A1, RARA

Caption: Retinoic acid signaling pathway within a cell. Retinol is metabolized to retinal by ADH. ALDH1 (ALDH1A1, ALDH1A2, ALDH1A3) metabolizes retinal to retinoic acid. Retinoic acid binds to RAR (RAR α, RAR β, RAR γ) or RXR in the nucleus. The protein complex then binds to RAREs and modulates gene expression. Abbreviations: ADH, alcohol dehydrogenase; ALDH1, aldehyde dehydrogenase 1; RAR, retinoic acid receptor; RXR, retinoid X receptor; RARE, retinoic acid response element.
